Pathway figure: Autophagy, ferroptosis, pyroptosis, and necroptosis in tumor immunotherapy
Paper: Autophagy, ferroptosis, pyroptosis, and necroptosis in tumor immunotherapy. Weitong Gao, et al. Signal Transduct Target Ther. 2022;7:196. PMC9208265, F3
Candidate Homo sapiens genes, from OCR of the figure and alias matching: CCL2, LPO, GPX4, MAPK1, MAPK3, TLR2, DNMT3A, HMGB1, MTOR, TLR4

Caption: Crosstalk between Macrophages I/II cells and dying cancer cells in the tumor microenvironment. Tumor cells affect the function of macrophages by releasing DAMPs such as KRAS-G12D, HMGB1, 8-OHG, and PGE2 through ferroptosis. Pancreatic cancer cells can release KRAS-G12D during ferroptosis, whose exocytosis is largely dependent on autophagosome-derived amphisomes. KRAS-G12D triggers M2 cells polarization by binding to AGER which might induce adaptive immunosuppression. In addition, iron-addicted cancer cells activate STING-dependent DNA sensor pathways in M1 cells through the release of 8-OHG to create an inflammatory microenvironment for tumor growth. Similarly, PGE2, induced by ferroptotic cancer cells can act on DNMT3A, causing DNA methylation thus suppressing immunogenic genes. M1 cells are more resistant to ferroptosis than M2 cells, even in the absence of GPX4. Mechanically, iNOS which is highly expressed in M1 cells but inhibited in M2 cells produces more NO•, replacing GPX4 as a negative regulator of ferroptosis. Furthermore, excessive lipid accumulation in macrophages can prevent autophagy in obese mice, thus promoting the conversion of macrophages into pro-inflammatory M1 cells. In the TME, IL-6, and CCL2 trigger autophagy by binding to IL-6R and CCR2, respectively, which is essential for macrophage polarization to M2 phenotype. Furthermore, in M2 cells, TLR2 signaling inhibits the NF-κB signaling pathway through selective autophagy. TLR2 signaling also promotes sustained phosphorylation of MAPK1 and MAPK3, which stimulates autophagy-dependent NF-κB regulation. Autophagy can be inhibited in M2 cells regulated by TLR4-mTOR pathway. In addition, triggered by NLRP3 inflammasome, tumor cell-derived IL-1β and IL-18 recruit M1/2 cells to inhibit or promote tumor progression
